Organism: Homo sapiens
Source: PhosphoSitePlus regulatory sites

Modified sites with a known effect (1):
- S986 phosphorylation: NEDDNPPsPIGGDMM | process: transcription, induced | PMID 24049075

Protein: MED14 (mediator complex subunit 14)
Protein type: Nuclear receptor co-regulator; Transcription, coactivator/corepressor
UniProt: O60244
